neurturin
KEGG ortholog K25414
Symbol: NRTN

[Pathways]
MAPK signaling pathway (map04010)
PI3K-Akt signaling pathway (map04151)

[Functional classification]
KEGG Orthology (KO) > Brite Hierarchies > Protein families: signaling and cellular processes > Cytokines and neuropeptides
Cytokines and neuropeptides > Cytokines > Growth factors (RTK binding)

[Genes in model organisms]
Homo sapiens (human): NRTN
Mus musculus (house mouse): Nrtn
Rattus norvegicus (rat): Nrtn
Danio rerio (zebrafish): LOC103910147, nrtn

[Cross-references]
GO: 0030116

[References]
Kotzbauer PT et al. Neurturin, a relative of glial-cell-line-derived neurotrophic factor. Nature 384:467-70 (1996) PMID:8945474
